Asic1 (MGI:MGI:1194915)
Organism: Mus musculus
Type: Gene Ontology causal activity model

Annotated activities:
- Asic1 acts causally upstream of or within negative regulation of neurotransmitter secretion [mutant phenotype: PMID 18094106]
- Asic1 acts causally upstream of or within monoatomic ion transmembrane transport [direct assay: PMID 14960591]
- Asic1 acts causally upstream of or within behavioral fear response [mutant phenotype: PMID 25828470]
- Asic1 acts causally upstream of or within calcium ion transmembrane transport [mutant phenotype: PMID 19376200]
- Asic1 acts causally upstream of or within response to acidic pH [direct assay: PMID 11854527]
- Asic1 acts causally upstream of or within monoatomic ion transmembrane transport (occurs in CNS neuron (sensu Vertebrata); occurs in hippocampus) [mutant phenotype: PMID 14960591]
- Asic1 acts causally upstream of or within transmembrane transport [sequence orthology: GO_REF:0000008]
- Asic1 acts causally upstream of or within monoatomic ion transmembrane transport (occurs in cerebral cortex; occurs in CNS neuron (sensu Vertebrata)) [mutant phenotype: PMID 15470133]
- Asic1 acts causally upstream of or within response to amphetamine [mutant phenotype: PMID 25828470]
- Asic1 acts causally upstream of or within regulation of membrane potential [mutant phenotype: PMID 19376200]
- Asic1 acts causally upstream of or within memory [mutant phenotype: PMID 11988176]
- Asic1 acts causally upstream of or within associative learning [mutant phenotype: PMID 11988176]
- Asic1 acts causally upstream of or within monoatomic cation transport [direct assay: PMID 11854527]
- Asic1 has monoatomic cation channel activity [direct assay: PMID 11854527]
- Asic1 has monoatomic ion-gated channel activity; occurs in CNS neuron (sensu Vertebrata); occurs in hippocampus [mutant phenotype: PMID 14960591]
- Asic1 has monoatomic ion-gated channel activity [direct assay: PMID 14960591]
- Asic1 has pH-gated monoatomic ion channel activity [direct assay: PMID 24247984]
- Asic1 has protein binding; input Asic2 [physical interaction: PMID 19571134]
- Asic1 has transmembrane transporter activity [sequence orthology: GO_REF:0000008]
Other statements:
- Asic1 (located in dendritic shaft) [sequence orthology: GO_REF:0000008]
- Asic1 (located in dendritic spine) [sequence orthology: GO_REF:0000008]
- Asic1 (located in membrane) [sequence orthology: GO_REF:0000008]
- Asic1 (located in plasma membrane) [direct assay: PMID 11854527]
- Asic1 (located in synapse) [sequence orthology: GO_REF:0000008]